P2RY1: pathway-derived functional interactions
Reactome functional interaction network. Organism: Homo sapiens.

P2RY1 is acted on by [catalysis, shared input] CYSLTR1, CYSLTR2.
P2RY1 is functionally linked, without direction, to [same complex, shared input] GNA11, GNA14, GNA15, GNAQ, GNB1, GNG2.